Organism: Homo sapiens
Source: CORUM
Cell line: SW480 cells
Purification: coimmunoprecipitation
Reference: PMID 8798654

Subunits (2):
- ITGB3 (integrin subunit beta 3): Integrin beta-3
- ITGAV (integrin subunit alpha V): Integrin alpha-V

Complex: ITGAV-ITGB3 complex
Alpha(v)beta3 can differentially activate cell migration and intracellular signaling pathways in a ligand-specific manner (PMID:10835423).
Synonyms: alphaV-beta3 integrin complex
Functions: protein binding; cell adhesion; integrin complex; cell growth; cell migration
